17beta-estradiol 17-dehydrogenase
Rhea reaction RHEA:24616

Enzyme classification: EC 1.1.1.62, 17beta-estradiol 17-dehydrogenase
Equation: 17beta-estradiol + NADP(+) = estrone + NADPH + H(+)
Left side:
- 17beta-estradiol [17β-estradiol]: CHEBI:16469; formula C18H24O2, charge 0; SMILES C[C@]12CC[C@@H]3c4ccc(O)cc4CC[C@H]3[C@@H]1CC[C@@H]2O
- NADP(+) [NADP(3−)]: CHEBI:58349; formula C21H25N7O17P3, charge -3; SMILES NC(=O)c1ccc[n+]([C@@H]2O[C@H](COP(=O)([O-])OP(=O)([O-])OC[C@H]3O[C@@H](n4cnc5c(N)ncnc54)[C@H](OP(=O)([O-])[O-])[C@@H]3O)[C@@H](O)[C@H]2O)c1
Right side:
- estrone: CHEBI:17263; formula C18H22O2, charge 0; SMILES C[C@]12CC[C@@H]3c4ccc(O)cc4CC[C@H]3[C@@H]1CCC2=O
- NADPH [NADPH(4−)]: CHEBI:57783; formula C21H26N7O17P3, charge -4; SMILES NC(=O)C1=CN([C@@H]2O[C@H](COP(=O)([O-])OP(=O)([O-])OC[C@H]3O[C@@H](n4cnc5c(N)ncnc54)[C@H](OP(=O)([O-])[O-])[C@@H]3O)[C@@H](O)[C@H]2O)C=CC1
- H(+) [hydron]: CHEBI:15378; formula H, charge 1; SMILES [H+]
Reaction SMILES (left to right): [H][C@@]12CCC3=CC(O)=CC=C3[C@@]1([H])CC[C@]1(C)[C@@H](O)CC[C@@]21[H].NC(=O)C1=CC=C[N+]([C@@H]2O[C@H](COP(=O)([O-])OP(=O)([O-])OC[C@H]3O[C@@H](N4C=NC5=C4N=CN=C5N)[C@H](OP(=O)([O-])[O-])[C@@H]3O)[C@@H](O)[C@H]2O)=C1>>[H][C@@]12CCC3=C(C=CC(O)=C3)[C@@]1([H])CC[C@]1(C)C(=O)CC[C@@]21[H].NC(=O)C1=CN([C@@H]2O[C@H](COP(=O)([O-])OP(=O)([O-])OC[C@H]3O[C@@H](N4C=NC5=C4N=CN=C5N)[C@H](OP(=O)([O-])[O-])[C@@H]3O)[C@@H](O)[C@H]2O)C=CC1.[H+]
Status: approved, chemically balanced.
Gene Ontology function: GO:0004303 estradiol 17-beta-dehydrogenase [NAD(P)+] activity
Cross-references: Reactome R-HSA-5693390.3; Reactome R-HSA-5696822.2; Reactome R-HSA-6810594.3; Reactome R-HSA-8862137.4; Reactome R-HSA-804969.4; MetaCyc ESTRADIOL-17-BETA-DEHYDROGENASE-RXN; KEGG R02353
Specific form of: 17beta-estradiol + A = estrone + AH2 (RHEA:42228); a 17beta-hydroxy steroid + NADP(+) = a 17-oxo steroid + NADPH + H(+) (RHEA:69284)

Enzymes curated in Swiss-Prot (53 proteins, 18 organisms):
- Arabidopsis thaliana (Mouse-ear cress): HSD1, 11-beta-hydroxysteroid dehydrogenase 1A (P0DKC5; physiological direction left-to-right; experimental; PMID:17074428)
- Homo sapiens (Human): AKR1B15, Aldo-keto reductase family 1 member B15 (C9JRZ8; experimental; PMID:25577493); HSD17B6, 17-beta-hydroxysteroid dehydrogenase type 6 (O14756; by similarity); HSD17B1, 17-beta-hydroxysteroid dehydrogenase type 1 (P14061; physiological direction right-to-left; by similarity); AKR1C4, Aldo-keto reductase family 1 member C4 (P17516; physiological direction right-to-left; experimental; PMID:10998348); HSD17B3, 17-beta-hydroxysteroid dehydrogenase type 3 (P37058; physiological direction right-to-left; experimental; PMID:8075637); AKR1C3, Aldo-keto reductase family 1 member C3 (P42330; physiological direction right-to-left; experimental; PMID:10998348, PMID:11165022, PMID:20036328); AKR1C2, Aldo-keto reductase family 1 member C2 (P52895; physiological direction right-to-left; experimental; PMID:10998348); HSD17B7, 3-keto-steroid reductase/17-beta-hydroxysteroid dehydrogenase 7 (P56937; physiological direction right-to-left; experimental; PMID:12574203, PMID:12732193, PMID:19772289); AKR1C1, Aldo-keto reductase family 1 member C1 (Q04828; physiological direction right-to-left; experimental; PMID:10998348); HSD17B12, Very-long-chain 3-oxoacyl-CoA reductase (Q53GQ0; experimental; PMID:16166196); DHRS11, Dehydrogenase/reductase SDR family member 11 (Q6UWP2; experimental; PMID:26920053); HSD17B11, Estradiol 17-beta-dehydrogenase 11 (Q8NBQ5; experimental; PMID:12697717)
- Mus musculus (Mouse): Hsd17b12, Very-long-chain 3-oxoacyl-CoA reductase (O70503; by similarity); Hsd17b7, 3-keto-steroid reductase/17-beta-hydroxysteroid dehydrogenase 7 (O88736; physiological direction right-to-left; experimental; PMID:12732193, PMID:9658408); Hsd17b1, 17-beta-hydroxysteroid dehydrogenase type 1 (P51656; physiological direction right-to-left; experimental; PMID:9658408); Hsd17b3, 17-beta-hydroxysteroid dehydrogenase type 3 (P70385; physiological direction right-to-left; by similarity); Dhrs11, Dehydrogenase/reductase SDR family member 11 (Q3U0B3; by similarity); Hsd17b11, Estradiol 17-beta-dehydrogenase 11 (Q9EQ06; experimental; PMID:11165019); Hsd17b6, 17-beta-hydroxysteroid dehydrogenase type 6 (Q9R092; experimental; PMID:10537158)
- Pinus massoniana (Chinese red pine): 11-beta-hydroxysteroid dehydrogenase (A0A140FAN3; experimental; PMID:26897709)
- Rattus norvegicus (Rat): Hsd17b6, 17-beta-hydroxysteroid dehydrogenase type 6 (O54753; experimental; PMID:9188497); Hsd17b3, 17-beta-hydroxysteroid dehydrogenase type 3 (O54939; physiological direction right-to-left; by similarity); Hsd17b1, Estradiol 17-beta-dehydrogenase 1 (P51657; experimental; PMID:7925110); Hsd17b7, 3-keto-steroid reductase/17-beta-hydroxysteroid dehydrogenase 7 (Q62904; physiological direction right-to-left; experimental; PMID:9658408); Hsd17b11, Estradiol 17-beta-dehydrogenase 11 (Q6AYS8; by similarity); Hsd17b12, Very-long-chain 3-oxoacyl-CoA reductase (Q6P7R8; by similarity)
- Sesamum indicum (Oriental sesame) (Sesamum orientale): SOP3, 11-beta-hydroxysteroid dehydrogenase B (Q8LKV5; experimental; PMID:15331088); SOP2, 11-beta-hydroxysteroid dehydrogenase A (Q93W57; experimental; PMID:11950969, PMID:15331088)
- Anas platyrhynchos (Mallard) (Anas boschas): HSD17B12, Very-long-chain 3-oxoacyl-CoA reductase (O57314; by similarity)
- Bos taurus (Bovine): AKR1C3, Aldo-keto reductase family 1 member C3 (P05980; physiological direction right-to-left; by similarity); AKR1C4, Aldo-keto reductase family 1 member C4 (P52898; physiological direction right-to-left; by similarity); HSD17B6, 17-beta-hydroxysteroid dehydrogenase type 6 (Q3T001; by similarity); DHRS11, Dehydrogenase/reductase SDR family member 11 (Q3ZBV9; by similarity); HSD17B12, Very-long-chain 3-oxoacyl-CoA reductase (Q5E9H7; by similarity)
- Callithrix jacchus (White-tufted-ear marmoset) (Simia Jacchus): HSD17B8, Estradiol 17-beta-dehydrogenase 8 (Q9GME3; by similarity)
- Danio rerio (Zebrafish) (Brachydanio rerio): hsd17b12a, Very-long-chain 3-oxoacyl-CoA reductase-A (Q6P3L6; by similarity); hsd17b12b, Very-long-chain 3-oxoacyl-CoA reductase-B (Q6QA33; by similarity)
- Gallus gallus (Chicken): DHRS11, Dehydrogenase/reductase SDR family member 11 (Q71R50; by similarity)
- Klebsiella aerogenes (Enterobacter aerogenes): NUT96_16600, 3-beta-hydroxysteroid dehydrogenase (P0DX23; curator inference; PMID:36933555)
- Macaca fascicularis (Crab-eating macaque) (Cynomolgus monkey): HSD17B11, Estradiol 17-beta-dehydrogenase 11 (Q4JK73); HSD17B12, Very-long-chain 3-oxoacyl-CoA reductase (Q4R5G7; by similarity); AKR1C4, Aldo-keto reductase family 1 member C4 (Q95JH5; physiological direction right-to-left; by similarity); AKR1C1, Aldo-keto reductase family 1 member C1 (Q95JH7; physiological direction right-to-left; by similarity)
- Macaca fuscata fuscata (Japanese macaque): AKR1C4, Aldo-keto reductase family 1 member C4 (Q95JH4; physiological direction right-to-left; by similarity); AKR1C1, Aldo-keto reductase family 1 member C1 (Q95JH6; physiological direction right-to-left; by similarity)
- Pan troglodytes (Chimpanzee): HSD17B1, Estradiol 17-beta-dehydrogenase 1 (Q1WNP0)
- Pongo abelii (Sumatran orangutan) (Pongo pygmaeus abelii): HSD17B11, Estradiol 17-beta-dehydrogenase 11 (Q5NVG2); AKR1C3, Aldo-keto reductase family 1 member C3 (Q5R7C9; physiological direction right-to-left; by similarity); AKR1C1, Aldo-keto reductase family 1 member C1 (Q5REQ0; physiological direction right-to-left; by similarity)
- Xenopus laevis (African clawed frog): hsd17b12-a, Very-long-chain 3-oxoacyl-CoA reductase-A (Q5XG41; by similarity); hsd17b12-b, Very-long-chain 3-oxoacyl-CoA reductase-B (Q8AVY8; by similarity)
- Xenopus tropicalis (Western clawed frog) (Silurana tropicalis): hsd17b12, Very-long-chain 3-oxoacyl-CoA reductase (Q28IU1; by similarity)

Literature: PMID:8075637, PMID:9658408, PMID:20036328, PMID:12574203, PMID:12732193, PMID:31887335, PMID:10998348, PMID:25577493
